Raloxifene Hydrochloride
Danio rerio, Comparative Toxicogenomics Database, MeSH D020849

Raloxifene Hydrochloride results in decreased expression of mRNA:
- adnpb, ahcyl2b, ahr2, bbc3, brdt, ca12, cadm1a, cav1, cd28l, cdh13, clk2a, cpeb4a, cry1a, cry3b, dclre1a, ddb2, epha3, ewsr1b, fastkd1, fbxw11b, ftr01, gfra3, got1, gpat2, gpsm1a, gripap1, hoxc6a, hrh2b, hsf2, hspbap1, htr5ab, ido1, insig2, kcng4a, krt5, lonrf1, lratb.1, mark2a, mbnl2, mknk2b, mms22l, mnd1, mpzl2b, mtcl3a, nr1d2b, nrn1lb, parp8, per1b, per2, phykpl, polr2c, ppip5k2, ppp2r2bb, proca1, ptenb, rab10, rnf113a, rsrp1, serpinh1b, setd6, sfrp2, slc2a11l, slc34a1a, sp8b, swt1, tat, tefa, thpo, tipin, tmem267, tmem79b, tp53, tysnd1, u2af2b, ubtfl, upf3a, viml, whrnb (PMID 29458080)

Raloxifene Hydrochloride results in increased expression of mRNA:
- acy3.2, aicda, anapc1, arl13a, arrdc3b, atp8a2, chn2, clcn3, cldn7a, fam149a, fosab, gadd45ba, ghrhrl, gid8a, gpr158a, gucy1a1, hexb, hnrnph1l, il12a, kif20ba, lcmt2, mhc1lda, mtnr1al, myef2, neb, nfkbiaa, nkx2-5, nos2a, ntng2a, odf2b, pcsk7, pgpep1l, ponzr2, qtgal, rgs2, sdk2b, sec16b, sik1, slbp2, socs3a, tasp1, tcima, tgfb2, ttn.1 (PMID 29458080)

Raloxifene Hydrochloride results in decreased activity of protein:
- esr1, esr2a (PMID 25106122)

Raloxifene Hydrochloride affects the expression of mRNA:
- mgmt (PMID 29458080)
